WZ4002
organism not stated, Comparative Toxicogenomics Database, MeSH C571455

WZ4002 results in decreased activity of protein mutant form:
- EGFR (PMID 22553343)
